A mathematical model

Component x1
  values: x1 = 0 picomole
  d(x1)/dtime = k - (lambda_Ca * x1 + lambda1 * x1)
Component lambda_Ca
  lambda_Ca = (A - B) / (1 + (Ca / S)^m_Ca) + B
Component m_Ca
  m_Ca = m1 / (1 + exp((-beta) * (R - Ca))) + m2
Component x2
  values: x2 = 0 picomole
  d(x2)/dtime = lambda_Ca * x1 - lambda2 * x2
  PTH = x2 / 2.75
Component Ca
  Ca = {Ca_0 if time < t0; otherwise Ca_0 - Ca_1 * (1 - exp((-alpha) * (time - t0)))}
Component k
  k = lambda2 * x2_n + lambda1 * x1_n
Component S
  S = Ca_0 * (-(x1_n * B - lambda2 * x2_n) / (x1_n * A - lambda2 * x2_n))^(1 / m_Ca)
Component A
  A = lambda1 * lambda2 * x2_max / (k - lambda2 * x2_max)
Component B
  B = lambda1 * lambda2 * x2_min / (k - lambda2 * x2_min)
Component model_parameters
  values: lambda1 = 0.0125 per minute, lambda2 = 0.5595 per minute, m1 = 112.52, m2 = 15, R = 1.2162 millimolar, beta = 1e+06 litre per millimole, x1_n = 490.78 picomole, x2_n = 6.629 picomole, x2_min = 0.6697 picomole, x2_max = 14.043 picomole, t0 = 575 minute, alpha = 0.0442 per minute, Ca_0 = 1.255 millimolar, Ca_1 = 0.1817 millimolar

This is Model Status (CellML model, repository biosimulations/biosimulations-physiome).

Publication: PMID 20406649

This CellML model runs in both COR and OpenCel to replicate the published results (figures 7 and 10). The units have been checked and they are consistent. This particular version of the model represents subject 1.
ABSTRACT: A complex bio-mechanism, commonly referred to as calcium homeostasis, regulates plasma ionized calcium (Ca(2+)) concentration in the human body within a narrow range which is crucial for maintaining normal physiology and metabolism. Taking a step towards creating a complete mathematical model of calcium homeostasis, we focus on the short-term dynamics of calcium homeostasis and consider the response of the parathyroid glands to acute changes in plasma Ca(2+) concentration. We review available models, discuss their limitations, then present a two-pool, linear, time-varying model to describe the dynamics of this calcium homeostasis subsystem, the Ca-PTH axis. We propose that plasma PTH concentration and plasma Ca(2+) concentration bear an asymmetric reverse sigmoid relation. The parameters of our model are successfully estimated based on clinical data corresponding to three healthy subjects that have undergone induced hypocalcemic clamp tests. In the first validation of this kind, with parameters estimated separately for each subject we test the model's ability to predict the same subject's induced hypercalcemic clamp test responses. Our results demonstrate that a two-pool, linear, time-varying model with an asymmetric reverse sigmoid relation characterizes the short-term dynamics of the Ca-PTH axis.
The original paper reference is cited below:
A mathematical model of parathyroid hormone response to acute changes in plasma ionized calcium concentration in humans, Shrestha RP, Hollot CV, Chipkin SR, Schmitt CP, and Chait Y, 2010, Mathematical Biosciences, 226, 46-57. PubMed ID: 20406649